RP2 (retinitis pigmentosa 2 (X-linked recessive))
Signalling relations curated in SPIKE. Organism: Homo sapiens.

Upstream: MIR21 inhibits (-) RP2. quantitative RT-PCR [Frankel 2008, PMID 17991735]